# alpha-galactoside transport system permease protein
KEGG ortholog K25097
Symbol: agpB

[Functional classification]
  KEGG Orthology (KO) > Brite Hierarchies > Protein families: signaling and cellular processes > Transporters
  Transporters > ABC transporters, prokaryotic type > Saccharide, polyol, and lipid transporters > Alpha-galactoside transporter

[Cross-references]
  COG: COG0601
  TC: 3.A.1.5.7

[References]
  Gage DJ and Long SR. alpha-Galactoside uptake in Rhizobium meliloti: isolation and characterization of agpA, a gene encoding a periplasmic binding protein required for melibiose and raffinose utilization. J Bacteriol 180:5739-48 (1998) PMID:9791127
